Curated chemical-gene interactions, Comparative Toxicogenomics Database
Organism: Homo sapiens

The compound results in increased expression of mRNA:
- AKR1B1, AKR1B10, AKR1C1, AKR1C3, CAT, FECH, FTL, G6PD, GCLC, GCLM, GPX3, GSR, HMOX1, MAFF, MAFG, MAFK, ME1, MGST1, MT1X, NQO1, PGD, PTGR1, SOD1, SOD2, SOD3, SRXN1, TXN2, TXNRD1, TXNRD2, UGT1A6 (PMID 20566472)
- ATF3, DNAJB4, HSPA6, HSPH1 (PMID 23999411)
- CYP1A2, CYP1B1 (PMID 38715282)
- IL1A, IL1B (PMID 33715048)
- CXCL8 (PMID 21920952)

The compound results in increased expression of protein:
- CXCL8, VEGFA (PMID 25617811)
- IL18 (PMID 23063874)

The compound results in increased activity of promoter:
- AKR1C2 (PMID 21195160)

The compound results in decreased expression of mRNA:
- CYP1A1 (PMID 38715282)

The compound affects the expression of mRNA:
- CYP1A2 (PMID 38715282)

The compound affects the expression of protein:
- IL12B (PMID 38715282)

Interactions in context:
- BACH1 mRNA promotes the reaction [the compound results in increased expression of HMOX1 mRNA] (PMID 26244607)
- NFE2L2 mRNA promotes the reaction [the compound results in increased expression of HMOX1 mRNA] (PMID 26244607)

Effects on cell and tissue processes:
- the compound affects cell migration, in Langerhans Cells, Cell Line (PMID 22683935)
- the compound results in increased positive regulation of leukocyte activation, in Leukocytes, Mononuclear (PMID 11312644)
- the compound results in increased positive regulation of transcription from RNA polymerase II promoter in response to oxidative stress, in Keratinocytes, Cell Line (PMID 32335162)

Compound: cinnamyl alcohol (MeSH C020722)
